Protoheme biosynthesis in Salmonella enteritidis PT4 (strain P125109)

Class: Porphyrin-containing compound metabolism

Sub-pathway: protoheme from protoporphyrin-IX
Step 1 of 1: Ferrochelatase, gene hemH (SEN0470), UniProt B5QU78, EC 4.98.1.1
  heme b + 2 H(+) = protoporphyrin IX + Fe(2+) [RHEA:22584]
  Location: Cytoplasm
  Evidence for the pathway: by sequence model
